DTTP biosynthesis in Zymomonas mobilis subsp. mobilis (strain ATCC 31821 / ZM4 / CP4)

Class: Pyrimidine metabolism

Member: Thymidylate synthase, gene thyA (ZMO1755), UniProt Q9Z671, EC 2.1.1.45
  dUMP + (6R)-5,10-methylene-5,6,7,8-tetrahydrofolate = 7,8-dihydrofolate + dTMP [RHEA:12104]
  Location: Cytoplasm
  Function: Catalyzes the reductive methylation of 2'-deoxyuridine-5'-monophosphate (dUMP) to 2'-deoxythymidine-5'-monophosphate (dTMP) while utilizing 5,10-methylenetetrahydrofolate (mTHF) as the methyl donor and reductant in the reaction, yielding dihydrofolate (DHF) as a by-product. This enzymatic reaction provides an intracellular de novo source of dTMP, an essential precursor for DNA biosynthesis.
  Evidence for the pathway: by sequence model
